Reaction: H2O + Plasmenylcholine <-> Fatty acid anion + 1-(1-Alkenyl)-sn-glycero-3-phosphocholine (SABIO-RK)